Data on one enzyme class from the literature (BRENDA) (part 1 of 3)
Reaction: an N-carbamoyl-L-2-amino acid (a 2-ureido carboxylate) + H2O = an L-2-amino acid + NH3 + CO2

Reaction and mechanism:
- an N-carbamoyl-L-2-amino acid (a 2-ureido carboxylate) + H2O = an L-2-amino acid + NH3 + CO2 (recombinant BsLcar is able to hydrolyze N-acetyl and N-formyl-amino acids in addition to N-carbamoyl-amino acids, showing strict L-enantioselectivity for all the three. Additionally, the enzyme shows the fastest amidohydrolase activity on the N-formyl-amino acid followed by N-carbamoyl and N-acetyl ones); Geobacillus stearothermophilus [Pozo-Dengra 2010]

Natural substrates and products:
- strictly specific for the L-form of N-carbamoyl-amino acids as substrates and exhibits high activity in the hydrolysis of N-carbamoyl-L-cysteine as substrate; Pseudomonas sp. ON4a [Martínez-Rodríguez 2010]
- an N-carbamoyl-L-2-amino acid + H2O -> an L-2-amino acid + NH3 + CO2; Brevibacillus reuszeri [Nandanwar 2013a]
- N-carbamoyl-DL-methionine + H2O -> L-methionine + CO2 + NH3; Geobacillus stearothermophilus, Geobacillus stearothermophilus CECT43 [Soriano-Maldonado 2014]
- N-carbamoyl-glycine + H2O -> glycine + CO2 + NH3; Pseudomonas sp. ON4a [Martínez-Rodríguez 2010]
- N-carbamoyl-L-alanine + H2O -> L-alanine + CO2 + NH3; Pseudomonas sp. ON4a [Martínez-Rodríguez 2010]
- N-carbamoyl-L-cysteine + H2O -> L-cysteine + CO2 + NH3; Pseudomonas sp., Pseudomonas sp. ON4a, Pseudomonas sp. QR-101 [Ohmachi 2004, Martínez-Rodríguez 2010, Duan 2012]
- N-carbamoyl-L-homophenylalanine + H2O -> L-homophenylalanine + NH3 + CO2; Geobacillus kaustophilus [Hsieh 2015]
- N-carbamoyl-L-methionine + H2O -> L-methionine + CO2 + NH3; Pseudomonas sp. ON4a, Brevibacillus reuszeri, Brevibacillus reuszeri HSN1 [Martínez-Rodríguez 2010, Nandanwar 2013b]
- N-formyl-DL-methionine + H2O -> L-methionine + CO2; Geobacillus stearothermophilus, Geobacillus stearothermophilus CECT43 [Soriano-Maldonado 2014]

Substrates and products:
- catalytic promiscuity of L-N-carbamoylase from Geobacillus stearothermophilus CECT43, substrate specificity with different N-formyl- and N-carbamoyl-DL-amino acids, overview. No N-formyl-DL-tert-leucine; Geobacillus stearothermophilus, Geobacillus stearothermophilus CECT43 [Soriano-Maldonado 2015]
- the enzyme is a strict enantiospecific L-N-carbamoylase. Development of a bienzymatic system comprising an N-succinylamino acid racemase from Geobacillus kaustophilus CECT4264 and the enantiospecific L-N-carbamoylase from Geobacillus stearothermophilus CECT43. The biocatalyst system is able to produce optically pure natural and non-natural L-amino acids starting from racemic mixtures of N-acetyl-, N-formyl- and N-carbamoyl-amino acids by dynamic kinetic resolution. The fastest conversion rate is found with N-formyl-aminoacids, followed by N-carbamoyl- and N-acetyl-amino acids, and the an N-succinylamino acid racemase proves to be the limiting stepof the system due to its lower specific activity, overview; Geobacillus stearothermophilus, Geobacillus stearothermophilus CECT43 [Soriano-Maldonado 2014]
- the enzyme shows stereospecificity and a broad substrate specificity. No or poor activitz with N-carbamoyl-alpha-alanine, N-carbamoyl-glycine, N-carbamoyl-beta-alanine, and N-carbamoyl-alpha-aminoisobutyrate; Brevibacillus reuszeri, Brevibacillus reuszeri HSN1 [Nandanwar 2013a]
- N-acetyl-L-alanine + H2O -> L-alanine + acetate; Geobacillus stearothermophilus [Pozo-Dengra 2010]
- N-acetyl-L-methionine + H2O -> L-methionine + acetate; Sinorhizobium meliloti, Geobacillus stearothermophilus [Martinez-Rodriguez 2005, Pozo-Dengra 2010]
- N-acetyl-L-phenylalanine + H2O -> L-phenylalanine + acetate; Geobacillus stearothermophilus [Pozo-Dengra 2010]
- N-acetyl-L-tyrosine + H2O -> L-tyrosine + acetate; Geobacillus stearothermophilus [Pozo-Dengra 2010]
- N-acetyl-L-valine + H2O -> L-valine + acetate; Geobacillus stearothermophilus [Pozo-Dengra 2010]
- N-carbamoyl-D,L-serine + H2O -> L-serine + CO2 + NH3; Brevibacillus reuszeri [Nandanwar 2013a]
- N-carbamoyl-DL-2-aminoburyric acid + H2O -> L-2-aminobutyric acid + CO2 + NH3; Geobacillus stearothermophilus, Geobacillus stearothermophilus CECT43 [Soriano-Maldonado 2014]
- N-carbamoyl-DL-2-aminohexanoic acid + H2O -> 2-aminohexanoic acid + CO2 + NH3 (24% of activity with N-carbamoyl-DL-alanine); Achromobacter xylosoxidans [Ogawa 1995]
- N-carbamoyl-DL-alanine + H2O -> L-alanine + CO2 + NH3; Geobacillus stearothermophilus, Achromobacter xylosoxidans, Pseudomonas sp., Pseudomonas sp. NS671 [Ishikawa 1994, Ogawa 1995, Ishikawa 1996]
- N-carbamoyl-DL-aminobutyric acid + H2O -> L-aminobutyric acid + CO2 + NH3; Geobacillus stearothermophilus [Soriano-Maldonado 2015]
- N-carbamoyl-DL-aspartic acid + H2O -> DL-aspartic acid + CO2 + NH3 (relative activity 7.81%); Pseudomonas sp. [Ohmachi 2004]
- N-carbamoyl-DL-cysteine + H2O -> DL-cysteine + CO2 + NH3 (relative activity 119%); Pseudomonas sp. [Ohmachi 2004]
- N-carbamoyl-DL-homophenylalanine + H2O -> L-homophenylalanine + CO2 + NH3; Geobacillus stearothermophilus, Geobacillus stearothermophilus CECT43 [Soriano-Maldonado 2015, Soriano-Maldonado 2014]
- N-carbamoyl-DL-methionine + H2O -> L-methionine + CO2 + NH3; Achromobacter xylosoxidans, Pseudomonas sp., Geobacillus stearothermophilus, Geobacillus stearothermophilus CECT43 [Ogawa 1995, Ishikawa 1996, Soriano-Maldonado 2015]
- N-carbamoyl-DL-norleucine + H2O -> L-norleucine + CO2 + NH3; Geobacillus stearothermophilus [Soriano-Maldonado 2015, Soriano-Maldonado 2014]
- N-carbamoyl-DL-norvaline + H2O -> L-norvaline + CO2 + NH3; Geobacillus stearothermophilus [Soriano-Maldonado 2015, Soriano-Maldonado 2014]
- N-carbamoyl-DL-phenylalanine + H2O -> L-phenylalanine + CO2 + NH3; Pseudomonas sp. [Ishikawa 1996]
- N-carbamoyl-DL-phenylalanine + H2O -> L-phenylalanine + CO2 + NH3 (25% of activity with N-carbamoyl-DL-alanine); Geobacillus stearothermophilus [Ishikawa 1994]
- N-carbamoyl-DL-phenylalanine + H2O -> L-phenylalanine + CO2 + NH3 (4.5% of activity with N-carbamoyl-L-alanine); Achromobacter xylosoxidans [Ogawa 1995]
- N-carbamoyl-DL-phenylalanine + H2O -> L-phenylalanine + CO2 + NH3 (enzyme seems to be selective for aromatic amino acids); Paenarthrobacter aurescens [Wilms 1999]
- N-carbamoyl-DL-phenylglycine + H2O -> L-phenylglycine + CO2 + NH3 (low activity); Geobacillus stearothermophilus [Soriano-Maldonado 2014]
- N-carbamoyl-DL-serine + H2O -> DL-serine + CO2 + NH3 (relative activity 37.8%); Pseudomonas sp. [Ohmachi 2004]
- N-carbamoyl-DL-serine + H2O -> L-serine + CO2 + NH3 (19% of activity with N-carbamoyl-L-alanine); Achromobacter xylosoxidans [Ogawa 1995]
- N-carbamoyl-DL-serine + H2O -> L-serine + CO2 + NH3 (86% of activity with N-carbamoyl-DL-alanine); Geobacillus stearothermophilus [Ishikawa 1994]
- N-carbamoyl-DL-threonine + H2O -> L-threonine + CO2 + NH3 (8.8% of activity with N-carbamoyl-L-alanine); Achromobacter xylosoxidans [Ogawa 1995]
- N-carbamoyl-DL-threonine + H2O -> L-threonine + CO2 + NH3 (94% of activity with N-carbamoyl-DL-alanine); Geobacillus stearothermophilus [Ishikawa 1994]
- N-carbamoyl-DL-valine + H2O -> L-valine + CO2 + NH3; Geobacillus stearothermophilus, Pseudomonas sp., Pseudomonas sp. NS671 [Ishikawa 1994, Ishikawa 1996]
- N-carbamoyl-DL-valine + H2O -> L-valine + CO2 + NH3 (28% of activity with N-carbamoyl-L-alanine); Achromobacter xylosoxidans [Ogawa 1995]
- N-carbamoyl-glycine + H2O -> glycine + CO2 + NH3 (71% of activity with N-carbamoyl-DL-alanine); Geobacillus stearothermophilus [Ishikawa 1994]
- N-carbamoyl-glycine + H2O -> glycine + CO2 + NH3 (75% of activity with N-carbamoyl-L-alanine); Achromobacter xylosoxidans [Ogawa 1995]
- N-carbamoyl-glycine + H2O -> glycine + CO2 + NH3 (relative activity 72.4%); Pseudomonas sp. [Ohmachi 2004]
- N-carbamoyl-L-alanine + H2O -> L-alanine + CO2 + NH3; Achromobacter xylosoxidans, Sinorhizobium meliloti, Geobacillus stearothermophilus [Ogawa 1995, Martinez-Rodriguez 2005, Pozo-Dengra 2010]
- N-carbamoyl-L-alanine + H2O -> L-alanine + CO2 + NH3 (relative activity 41.2%); Pseudomonas sp. [Ohmachi 2004]
- N-carbamoyl-L-asparagine + H2O -> L-asparagine + CO2 + NH3 (52% of activity with N-carbamoyl-DL-alanine); Geobacillus stearothermophilus [Ishikawa 1994]
- N-carbamoyl-L-asparagine + H2O -> L-asparagine + CO2 + NH3 (64% of activity with N-carbamoyl-L-alanine); Achromobacter xylosoxidans [Ogawa 1995]
- N-carbamoyl-L-cysteine + H2O -> L-cysteine + CO2 + NH3; Sinorhizobium meliloti [Martinez-Rodriguez 2005]
- N-carbamoyl-L-cysteine + H2O -> L-cysteine + CO2 + NH3 (relative activity 100%); Pseudomonas sp. [Ohmachi 2004]
- N-carbamoyl-L-glutamic acid + H2O -> L-glutamic acid + CO2 + NH3; Sinorhizobium meliloti [Martinez-Rodriguez 2005]
- N-carbamoyl-L-glutamic acid + H2O -> L-glutamic acid + CO2 + NH3 (56% of activity with N-carbamoyl-DL-alanine); Geobacillus stearothermophilus [Ishikawa 1994]
- N-carbamoyl-L-isoleucine + H2O -> L-isoleucine + CO2 + NH3; Pseudomonas sp., Pseudomonas sp. NS671 [Ishikawa 1996]
- N-carbamoyl-L-isoleucine + H2O -> L-isoleucine + CO2 + NH3 (5.3% of activity with N-carbamoyl-L-alanine); Achromobacter xylosoxidans [Ogawa 1995]
- N-carbamoyl-L-isoleucine + H2O -> L-isoleucine + CO2 + NH3 (55% of activity with N-carbamoyl-DL-alanine); Geobacillus stearothermophilus [Ishikawa 1994]
- N-carbamoyl-L-leucine + H2O -> L-leucine + CO2 + NH3; Achromobacter xylosoxidans, Pseudomonas sp., Pseudomonas sp. NS671 [Ogawa 1995, Ishikawa 1996]
- N-carbamoyl-L-leucine + H2O -> L-leucine + CO2 + NH3 (9.1% of activity with N-carbamoyl-L-alanine); Geobacillus stearothermophilus [Ishikawa 1994]
- N-carbamoyl-L-methionine + H2O -> L-methionine + CO2 + NH3; Pseudomonas sp., Pseudomonas sp. NS671, Geobacillus stearothermophilus [Ishikawa 1997, Pozo-Dengra 2010]
- N-carbamoyl-L-methionine + H2O -> L-methionine + CO2 + NH3 (12% of activity with N-carbamoyl-L-alanine); Achromobacter xylosoxidans [Ogawa 1995]
- N-carbamoyl-L-methionine + H2O -> L-methionine + CO2 + NH3 (L-stereospecific enzyme); Geobacillus stearothermophilus, Achromobacter xylosoxidans, Pseudomonas sp., Pseudomonas sp. NS671, Paenarthrobacter aurescens [Ishikawa 1994, Ogawa 1995, Ishikawa 1996, Wilms 1999]
- N-carbamoyl-L-methionine + H2O -> L-methionine + CO2 + NH3 (activity assay); Sinorhizobium meliloti [Martinez-Rodriguez 2005]
- N-carbamoyl-L-methionine + H2O -> L-methionine + CO2 + NH3 (kinetic assay); Sinorhizobium meliloti [Martinez-Rodriguez 2006]
- N-carbamoyl-L-methionine + H2O -> L-methionine + CO2 + NH3 (preferred substrate); Brevibacillus reuszeri, Brevibacillus reuszeri HSN1 [Nandanwar 2013a, Nandanwar 2013b]
- N-carbamoyl-L-methionine + H2O -> L-methionine + CO2 + NH3 (relative activity 44.4%); Pseudomonas sp. [Ohmachi 2004]
- N-carbamoyl-L-phenylalanine + H2O -> L-phenylalanine + CO2 + NH3; Achromobacter xylosoxidans, Sinorhizobium meliloti, Geobacillus stearothermophilus, Brevibacillus reuszeri, Brevibacillus reuszeri HSN1 [Ogawa 1995, Martinez-Rodriguez 2005, Pozo-Dengra 2010, Nandanwar 2013a]
- N-carbamoyl-L-phenylalanine + H2O -> L-phenylalanine + CO2 + NH3 (the recombinant L-carbamoylase from Escherichia coli harboring the pET-Case is L-stereospecific); Siminovitchia fordii [Mei 2009]
- N-carbamoyl-L-phenylglycine + H2O -> L-phenylglycine + CO2 + NH3; Brevibacillus reuszeri [Nandanwar 2013a]
- N-carbamoyl-L-thienylalanine + H2O -> L-thienylalanine + CO2 + NH3; Paenarthrobacter aurescens [Wilms 1999]
- N-carbamoyl-L-tryptophan + H2O -> L-tryptophan + CO2 + NH3; Paenarthrobacter aurescens, Sinorhizobium meliloti, Brevibacillus reuszeri, Brevibacillus reuszeri HSN1 [Wilms 1999, Martinez-Rodriguez 2005, Nandanwar 2013a]
- N-carbamoyl-L-tyrosine + H2O -> L-tyrosine + CO2 + NH3; Pseudomonas sp., Paenarthrobacter aurescens, Sinorhizobium meliloti, Geobacillus stearothermophilus [Ishikawa 1996, Wilms 1999, Martinez-Rodriguez 2005, Pozo-Dengra 2010]
- N-carbamoyl-L-tyrosine + H2O -> L-tyrosine + CO2 + NH3 (3% of activity with N-carbamoyl-DL-alanine); Geobacillus stearothermophilus [Ishikawa 1994]
- N-carbamoyl-L-valine + H2O -> L-valine + CO2 + NH3; Achromobacter xylosoxidans, Sinorhizobium meliloti, Geobacillus stearothermophilus, Brevibacillus reuszeri, Brevibacillus reuszeri HSN1 [Ogawa 1995, Martinez-Rodriguez 2005, Pozo-Dengra 2010, Nandanwar 2013a]
- N-formyl-DL-2-aminobutyric acid + H2O -> L-2-aminobutyric acid + CO2; Geobacillus stearothermophilus [Soriano-Maldonado 2014]
- N-formyl-DL-alanine + H2O -> L-alanine + CO2; Geobacillus stearothermophilus, Geobacillus stearothermophilus CECT43 [Soriano-Maldonado 2015]
- N-formyl-DL-alanine + H2O -> L-alanine + CO2 (13% of activity with N-carbamoyl-DL-alanine); Achromobacter xylosoxidans [Ogawa 1995]
- N-formyl-DL-aminobutyric acid + H2O -> L-aminobutyric acid + CO2; Geobacillus stearothermophilus [Soriano-Maldonado 2015]
- N-formyl-DL-ethionine + H2O -> L-ethionine + CO2; Geobacillus stearothermophilus [Soriano-Maldonado 2015, Soriano-Maldonado 2014]
- N-formyl-DL-homophenylalanine + H2O -> L-homophenylalanine + CO2; Geobacillus stearothermophilus [Soriano-Maldonado 2015, Soriano-Maldonado 2014]
- N-formyl-DL-leucine + H2O -> L-leucine + CO2 (5.2% of activity with N-carbamoyl-DL-alanine); Achromobacter xylosoxidans [Ogawa 1995]
- N-formyl-DL-methionine + H2O -> L-methionine + CO2; Geobacillus stearothermophilus, Geobacillus stearothermophilus CECT43 [Soriano-Maldonado 2015]
- N-formyl-DL-methionine + H2O -> L-methionine + CO2 (5.4% of activity with N-carbamoyl-DL-alanine); Achromobacter xylosoxidans [Ogawa 1995]
- N-formyl-DL-norleucine + H2O -> L-norleucine + CO2; Geobacillus stearothermophilus [Soriano-Maldonado 2015, Soriano-Maldonado 2014]
- N-formyl-DL-norvaline + H2O -> L-norvaline + CO2; Geobacillus stearothermophilus [Soriano-Maldonado 2015, Soriano-Maldonado 2014]
- N-formyl-DL-phenylalanine + H2O -> L-phenylalanine + CO2; Geobacillus stearothermophilus [Soriano-Maldonado 2015]
- N-formyl-DL-phenylglycine + H2O -> L-phenylglycine + CO2; Geobacillus stearothermophilus [Soriano-Maldonado 2015, Soriano-Maldonado 2014]
- N-formyl-DL-tryptophan + H2O -> L-tryptophan + CO2; Paenarthrobacter aurescens, Geobacillus stearothermophilus, Geobacillus stearothermophilus CECT43 [Wilms 1999, Soriano-Maldonado 2015]
- N-formyl-L-alanine + H2O -> L-alanine + CO2; Geobacillus stearothermophilus [Pozo-Dengra 2010]
- N-formyl-L-methionine + H2O -> L-methionine + HCOOH; Sinorhizobium meliloti, Geobacillus stearothermophilus [Martinez-Rodriguez 2005, Pozo-Dengra 2010]
- N-formyl-L-phenylalanine + H2O -> L-phenylalanine + CO2; Geobacillus stearothermophilus [Pozo-Dengra 2010]
- N-formyl-L-tyrosine + H2O -> L-tyrosine + CO2; Geobacillus stearothermophilus [Pozo-Dengra 2010]
- N-formyl-L-valine + H2O -> L-valine + CO2; Geobacillus stearothermophilus [Pozo-Dengra 2010]
- the enzyme in this study is strigently L-specific; products: (not stated); Geobacillus kaustophilus [Yen 2010]

Metals and ions:
- no significant effect by Fe2+, Ca2+, and Ni2+ at low concentrations, overview; Brevibacillus reuszeri [Nandanwar 2013a]
- other divalent cations (Ni2+, Cu2+, Fe2+, Hg2+) at the low concentration (0.1 mM) are ineffective, although they cause an inhibitory effect at the high concentration; Pseudomonas sp. ON4a [Martínez-Rodríguez 2010]
- the enzymatic function is not affected by the sulfhydryl reagent iodoacetamide and is only slightly affected by 5,5'-dithiobis(2-nitrobenzoic acid); Geobacillus stearothermophilus [Pozo-Dengra 2010]
- Ca2+ (similar enzyme activity of non 8-hydroxyquinoline-5-sulfonic acid (HQSA) treated enzyme and HQSA pretreated enzyme compared to activity without addition of any effectors); Geobacillus stearothermophilus [Pozo-Dengra 2010]
- Co2+; Pseudomonas sp., Sinorhizobium meliloti [Ishikawa 1996, Martinez-Rodriguez 2006]
- Co2+ (0.5 mM, 195% activation of 8-hydroxyquinoline treated enzyme with 38% of initial); Achromobacter xylosoxidans [Ogawa 1995]
- Co2+ (0.5 mM, strong activation, no activity of partially purified enzyme without Co2+, Mn2+ or Ni2+); Geobacillus stearothermophilus [Ishikawa 1994]
- Co2+ (activates at 0.08 mM); Brevibacillus reuszeri [Nandanwar 2013a]
- Co2+ (essential for activity); Geobacillus stearothermophilus [Soriano-Maldonado 2014]
- Co2+ (required); Geobacillus stearothermophilus [Soriano-Maldonado 2015]
- Cu2+ (slightly activated activity of non 8-hydroxyquinoline-5-sulfonic acid (HQSA) treated enzyme and HQSA pretreated enzyme compared to activity without addition of any effectors); Geobacillus stearothermophilus [Pozo-Dengra 2010]
- Mg2+ (activates slightly); Pseudomonas sp. ON4a [Martínez-Rodríguez 2010]
- Mn2+; Pseudomonas sp., Sinorhizobium meliloti [Ishikawa 1996, Ohmachi 2004, Martinez-Rodriguez 2006]
- Mn2+ (0.3 mM, 360% activation of 8-hydroxyquinoline treated enzyme with 38% of initial activity); Achromobacter xylosoxidans [Ogawa 1995]
- Mn2+ (0.5 mM, strong activation, no activity of partially purified enzyme without Co2+, Mn2+ or Ni2+); Geobacillus stearothermophilus [Ishikawa 1994]
- Mn2+ (enzyme activity is enhanced by 73% at 0.8 mM Mn2+); Brevibacillus reuszeri [Nandanwar 2013a]
- Mn2+ (required); Pseudomonas sp. ON4a [Martínez-Rodríguez 2010]
- Ni2+; Pseudomonas sp., Sinorhizobium meliloti [Ishikawa 1996, Martinez-Rodriguez 2006]
- Ni2+ (0.3 mM, 200% activation of 8-hydroxyquinoline treated enzyme with 38% of initial activity); Achromobacter xylosoxidans [Ogawa 1995]
- Ni2+ (5.0 mM, strong activation, no activity of partially purified enzyme without Co2+, Mn2+ or Ni2+); Geobacillus stearothermophilus [Ishikawa 1994]
- Zn2+ (activates slightly); Pseudomonas sp. ON4a [Martínez-Rodríguez 2010]
- Zn2+ (dependent on); Brevibacillus reuszeri [Wang 2015]
- Zn2+ (slightly activated activity of non 8-hydroxyquinoline-5-sulfonic acid (HQSA) treated enzyme, similar activity of 8-hydroxyquinoline-5-sulfonic acid pretreated enzyme compared to activity of non 8-hydroxyquinoline-5-sulfonic acid treated enzyme without addition of any effectors); Geobacillus stearothermophilus [Pozo-Dengra 2010]

Activators (+):
- Co2+ (2 mM, specific activity 2.27, relative activity 339%); Sinorhizobium meliloti [Martinez-Rodriguez 2005]
- Co2+ (663.89% relative activity of non 8-hydroxyquinoline-5-sulfonic acid (HQSA) treated enzyme, 536.91% relative activity of HQSA pretreated enzyme, consequently, the enzyme is incubated with Co2+ before activity assays); Geobacillus stearothermophilus [Pozo-Dengra 2010]
- Fe2+ (2 mM, specific activity 2.03, relative activity 303%); Sinorhizobium meliloti [Martinez-Rodriguez 2005]
- Mg2+; Pseudomonas sp. [Ohmachi 2004]
- Mn2+ (2 mM, specific activity 3.24, relative activity 484%); Sinorhizobium meliloti [Martinez-Rodriguez 2005]
- Mn2+ (286.93% relative activity of non 8-hydroxyquinoline-5-sulfonic acid (HQSA) treated enzyme, 197% relative activity of HQSA pretreated enzyme); Geobacillus stearothermophilus [Pozo-Dengra 2010]
- Ni2+ (2 mM, specific activity 9.79, relative activity 1461%); Sinorhizobium meliloti [Martinez-Rodriguez 2005]
- Ni2+ (341.94% relative activity of non 8-hydroxyquinoline-5-sulfonic acid (HQSA) treated enzyme, 333.96% relative activity of HQSA pretreated enzyme); Geobacillus stearothermophilus [Pozo-Dengra 2010]
- Zn2+; Pseudomonas sp. [Ohmachi 2004]

Inhibitors (-):
- no inhibition by PMSF and DTT; Brevibacillus reuszeri [Nandanwar 2013a]
- not inhibited by 5 mM NaCN, NaF, NaN3, NH2OH, semicarbazide, (NH4)2SO4, NaCO3, N-carbamoyl-D-valine, N-carbamoyl-D-alanine or L-alanine; Achromobacter xylosoxidans [Ogawa 1995]
- 1,10-phenanthroline (54% inhibition at 2 mM); Brevibacillus reuszeri [Nandanwar 2013a]
- 2-mercaptoethanol (10 mM causes 29% inhibition, suggesting that no cysteine residue is crucial for enzyme activity, although they might have a structural role); Geobacillus stearothermophilus [Pozo-Dengra 2010]
- 4-chloromercuribenzoic acid; Pseudomonas sp. ON4a [Martínez-Rodríguez 2010]
- 4-hydroxymercuribenzoate (complete inhibition at 1 mM); Brevibacillus reuszeri [Nandanwar 2013a]
- 5,5'-dithiobis(2-nitrobenzoic acid) (2 mM, 100% inhibition); Achromobacter xylosoxidans [Ogawa 1995]
- 5,5'-dithiobis(2-nitrobenzoic acid) (2 mM, slight inhibition); Geobacillus stearothermophilus [Pozo-Dengra 2010]
- 5,5'-dithiobis-(2-nitrobenzoic acid) (specific activity 0.39, relative activity 58%); Sinorhizobium meliloti [Martinez-Rodriguez 2005]
- 8-hydroxyquinoline (2 mM, 65% inhibition); Achromobacter xylosoxidans [Ogawa 1995]
- 8-Hydroxyquinoline-5-sulfonic acid (10 mM, decreases the activity to 13%); Geobacillus stearothermophilus [Pozo-Dengra 2010]
- alpha,alpha'-dipyridyl (2.5 mM, 26% inhibition); Achromobacter xylosoxidans [Ogawa 1995]
- ATP (0.5 mM, approximately 50% inhibition, 1.5 mM, approximately 85% inhibition); Pseudomonas sp. [Ishikawa 1996]
- beta-mercaptoethanol (specific activity 0.44, relative activity 66%); Sinorhizobium meliloti [Martinez-Rodriguez 2005]
- Cd2+ (2 mM, 86% inhibition); Achromobacter xylosoxidans [Ogawa 1995]
- Cs+ (2 mM, slight inhibition); Geobacillus stearothermophilus [Pozo-Dengra 2010]
- Cu2+ (2 mM, 85% inhibition); Achromobacter xylosoxidans [Ogawa 1995]
- Cu2+ (2 mM, specific activity 0.2, relative activity 30%); Sinorhizobium meliloti [Martinez-Rodriguez 2005]
- diisopropyl fluorophosphate (5 mM, 18% inhibition); Achromobacter xylosoxidans [Ogawa 1995]
- dithiothreitol (10 mM causes 41% inhibition, suggesting that no cysteine residue is crucial for enzyme activity, although they might have a structural role); Geobacillus stearothermophilus [Pozo-Dengra 2010]
- EDTA; Pseudomonas sp., Pseudomonas sp. ON4a [Ohmachi 2004, Martínez-Rodríguez 2010]
- EDTA (10 mM, 22% inhibition); Achromobacter xylosoxidans [Ogawa 1995]
- EDTA (10 mM, decreases the activity to 15%); Geobacillus stearothermophilus [Pozo-Dengra 2010]
- EDTA (10 mM, specific activity 0, relative activity 0%); Sinorhizobium meliloti [Martinez-Rodriguez 2005]
- EDTA (15% inhibition at 5 mM, 27% at 10 mM); Brevibacillus reuszeri [Nandanwar 2013a]
- Fe2+ (2 mM, strong inhibition); Geobacillus stearothermophilus [Pozo-Dengra 2010]
- Fe3+ (2 mM, specific activity 0.44, relative activity 66%); Sinorhizobium meliloti [Martinez-Rodriguez 2005]
- Fe3+ (2 mM, strong inhibition); Geobacillus stearothermophilus [Pozo-Dengra 2010]
- Hg2+; Pseudomonas sp. [Ohmachi 2004]
- Hg2+ (2 mM, 100% inhibition); Achromobacter xylosoxidans [Ogawa 1995]
- Hg2+ (2 mM, specific activity 0, relative activity 0%); Sinorhizobium meliloti [Martinez-Rodriguez 2005]
- Hg2+ (2 mM, strong inhibition); Geobacillus stearothermophilus [Pozo-Dengra 2010]
- Hg2+ (strongly inhibits the activity); Pseudomonas sp. ON4a [Martínez-Rodríguez 2010]
- iodoacetate (2 mM, 43% inhibitiion); Achromobacter xylosoxidans [Ogawa 1995]
- iodoacetic acid; Pseudomonas sp. ON4a [Martínez-Rodríguez 2010]
- iodoacetic acid (IAA); Pseudomonas sp. [Ohmachi 2004]
- K+ (2 mM, specific activity 0.56, relative activity 84%); Sinorhizobium meliloti [Martinez-Rodriguez 2005]
- Mercuric chloride (complete inhibition at 1 mM); Brevibacillus reuszeri [Nandanwar 2013a]
- Mg2+ (slightly inhibited activity of non 8-hydroxyquinoline-5-sulfonic acid (HQSA) treated enzyme and HQSA pretreated enzyme); Geobacillus stearothermophilus [Pozo-Dengra 2010]
- N-bromosuccinimide (complete inhibition at 1 mM); Brevibacillus reuszeri [Nandanwar 2013a]
- N-ethyl-maleimide; Pseudomonas sp. ON4a [Martínez-Rodríguez 2010]
- N-ethyl-maleimide (NEM); Pseudomonas sp. [Ohmachi 2004]
- N-ethylmaleimide (2 mM, 100% inhibitiion); Achromobacter xylosoxidans [Ogawa 1995]
- Na+ (2 mM, slight inhibition); Geobacillus stearothermophilus [Pozo-Dengra 2010]
- Na+ (2 mM, specific activity 0.57, relative activity 85%); Sinorhizobium meliloti [Martinez-Rodriguez 2005]
- NaAsO2 (5 mM, 20% inhibition); Achromobacter xylosoxidans [Ogawa 1995]
- no substrate inhibition is observed; Geobacillus kaustophilus [Yen 2010]
- o-phenanthroline (10 mM, 47% inhibition); Achromobacter xylosoxidans [Ogawa 1995]
- p-chloromercuribenzoic acid (2 mM, 100% inhibitiion); Achromobacter xylosoxidans [Ogawa 1995]
- p-chloromercuribenzoic acid (PCMB); Pseudomonas sp. [Ohmachi 2004]
- Pb2+ (2 mM, slight inhibition); Geobacillus stearothermophilus [Pozo-Dengra 2010]
- Pb2+ (2 mM, specific activity 0.39, relative activity 58%); Sinorhizobium meliloti [Martinez-Rodriguez 2005]
- phenylhydrazine (5 mM, 48% inhibition); Achromobacter xylosoxidans [Ogawa 1995]
- phenylmethylsulfonyl fluoride (5 mM, 31% inhibition); Achromobacter xylosoxidans [Ogawa 1995]
- sodium propionate (10 mM, 20% inhibition, competitive inhibition of N-carbamoyl-L-alanine hydrolysis); Achromobacter xylosoxidans [Ogawa 1995]
- Zn2+ (2 mM, 85% inhibition); Achromobacter xylosoxidans [Ogawa 1995]
- Zn2+ (2 mM, specific activity 0.29, relative activity 43%); Sinorhizobium meliloti [Martinez-Rodriguez 2005]
- Zn2+ (weak inhibition at 1 mM); Brevibacillus reuszeri [Nandanwar 2013a]

Enzyme: EC 3.5.1.87: N-carbamoyl-L-amino-acid hydrolase.
Class: Hydrolases > Acting on carbon-nitrogen bonds, other than peptide bonds > In linear amides
Synonyms: AtcC, BsLcar, carbamoylated amino acid carbamoylase, hyuC, immobilized L-N-carbamoylase, L-carbamoylase, L-methionine-N-carbamoylase, L-N-carbamoylamino acid aminohydrolase, L-N-carbamoylase, L-NCC amidohydrolase, Lnc, LNCA, N-carbamoyl-amino-acid amidohydrolase, N-carbamoyl-L-alpha-amino acid amidohydrolase, N-carbamoyl-L-amino acid amidohydrolase, N-carbamoyl-L-amino-acid amidohydrolase, N-carbamoyl-L-amino-acid hydrolase, N-carbamoyl-L-cysteine amidohydrolase, N-carbamoyl-L-cysteine-acid amidohydrolase, N-carbamyl-L-amino acid amidohydrolase, NCC amidohydrolase, SmLcar
KEGG pathways: Cysteine and methionine metabolism; Glyoxylate and dicarboxylate metabolism; Histidine metabolism
Protein:
- Geobacillus stearothermophilus, Geobacillus stearothermophilus NS1122A, Achromobacter xylosoxidans, Pseudomonas sp., Pseudomonas sp. NS671, Paenarthrobacter aurescens, Sinorhizobium meliloti, Pseudomonas sp. ON4a, Geobacillus kaustophilus, Brevibacillus reuszeri, Brevibacillus reuszeri HSN1 [Ishikawa 1994, Ogawa 1995, Ishikawa 1996, Ishikawa 1997, Pietzsch 2000, Ohmachi 2004, Martinez-Rodriguez 2006, Martinez-Rodriguez 2005, Martínez-Rodríguez 2010, Yen 2010, Nandanwar 2013a, Nandanwar 2013b]
- BCRC11223; Geobacillus kaustophilus, Geobacillus kaustophilus BCRC11223 [Hsu 2007]
- CCRC11223; Geobacillus kaustophilus, Geobacillus kaustophilus CCRC 11223 [Kao 2008]
- CECT43; Geobacillus stearothermophilus, Geobacillus stearothermophilus CECT43 [Martinez-Rodriguez 2008]
- CECT43, a thermophilic bacterium; Geobacillus stearothermophilus [Pozo-Dengra 2010]
- MH602, thermophile bacterium; Siminovitchia fordii [Mei 2009]
- strain DSM 3747; Paenarthrobacter aurescens [Wilms 1999]
- wild-type and inducer-independent mutant strain RU-ORPN1F; Agrobacterium tumefaciens [Hartley 2001]
- A0A0K9YXB4; Brevibacillus reuszeri, Brevibacillus reuszeri DSM 9887, Brevibacillus reuszeri NRRL NRS-1206 [Wang 2015]
- amaB (Q53389) (gene Bslcar); Geobacillus stearothermophilus, Geobacillus stearothermophilus CECT43 [Soriano-Maldonado 2015, Soriano-Maldonado 2014]
- atcC (H9B8T5) (isolated from industrial waste water, gene atcC); Pseudomonas sp., Pseudomonas sp. QR-101 [Duan 2012]
- lnc (Q8GQG5) (i.e. Bacillus kaustophilus); Geobacillus kaustophilus [Hsieh 2015]

References:
[Ishikawa 1994] Ishikawa, T.; Mukohara, Y.; Watabe, K.; Kobayashi, S.; Nakamura, H. Microbial conversion of DL-5-substituted hydantoins to the corresponding L-amino acids by Bacillus stearothermophilus NS1122A (1994), Biosci. Biotechnol. Biochem., 58, 265-270.
[Ogawa 1995] Ogawa, J.; Miyake, H.; Shimizu, S. Purification and characterization of N-carbamoyl-L-amino acid amidohydrolase with broad substrate specificity from Alcaligenes xylosoxidans (1995), Appl. Microbiol. Biotechnol., 43, 1039-1043.
[Ishikawa 1996] Ishikawa, T.; Watabe, K.; Mukohara, Y.; Nakamura, H. N-carbamyl-L-amino acid amidohydrolase of Pseudomonas sp. strain NS671: purification and some properties of the enzyme expressed in Escherichia coli (1996), Biosci. Biotechnol. Biochem., 60, 612-615.
[Ishikawa 1997] Ishikawa, T.; Watabe, K.; Mukohara, Y.; Nakamura, H. Mechanism of stereospecific conversion of DL-5-substituted hydantoins to the corresponding L-amino acids by Pseudomonas sp. strain NS671 (1997), Biosci. Biotechnol. Biochem., 61, 185-187.
[Wilms 1999] Wilms, B.; Wiese, A.; Syldatk, C.; Mattes, R.; Altenbuchner, J.; Pietzsch, M. Cloning, nucleotide sequence and expression of a new L-N-carbamoylase gene from Arthrobacter aurescens DSM 3747 in E. coli (1999), J. Biotechnol., 68, 101-113.
[Pietzsch 2000] Pietzsch, M.; Wiese, a.; Ragnitz, K.; wilms, B.; Altenbuchner, J.; Mattes, R.; Syldatk, C. Purification of recombinant hydantoinase and L-N-carbamoylase from Arthrobacter aurescens expressed in Escherichia coli: comparison of wild-type and genetically modified proteins (2000), J. Chromatogr., 737, 179-186.
[Hartley 2001] Hartley, C.J.; Manford, F.; Burton, S.G.; Dorrington, R.A. Over-production of hydantoinase and N-carbamoylamino acid amidohydrolase enzymes by regulatory mutants of Agrobacterium tumefaciens (2001), Appl. Microbiol. Biotechnol., 57, 43-49.
[Ohmachi 2004] Ohmachi, T.; Narita, M.; Kawata, M.; Bizen, A.; Tamura, Y.; Asada, Y. A novel N-carbamoyl-L-amino acid amidohydrolase of Pseudomonas sp. strain ON-4a: purification and characterization of N-carbamoyl-L-cysteine amidohydrolase expressed in Escherichia coli (2004), Appl. Microbiol. Biotechnol., 65, 686-693.
[Martinez-Rodriguez 2006] Martinez-Rodriguez, S.; Andujar-Sanchez, M.; Clemente Jimenez, J.M.; Jara-Perez, V.; Rodriguez-Vico, F.; Las Heras-Vazquez, F.J. Thermodynamic and mutational studies of l-N-carbamoylase from Sinorhizobium meliloti CECT 4114 catalytic centre (2006), Biochimie, 88, 837-847.
[Martinez-Rodriguez 2005] Martinez-Rodriguez, S.; Clemente-Jimenez, J.M.; Rodriguez-Vico, F.; Las Heras-Vazquez, F.J. Molecular cloning and biochemical characterization of L-N-carbamoylase from Sinorhizobium meliloti CECT4114 (2005), J. Mol. Microbiol. Biotechnol., 9, 16-25.
[Kao 2008] Kao, C.H.; Lo, H.H.; Hsu, S.K.; Hsu, W.H. A novel hydantoinase process using recombinant Escherichia coli cells with dihydropyrimidinase and L-N-carbamoylase activities as biocatalyst for the production of L-homophenylalanine (2008), J. Biotechnol., 134, 231-239.
[Hsu 2007] Hsu, S.; Lo, H.; Lin, W.; Chen, I.; Kao, C.; Hsu, W. Stereoselective synthesis of L-homophenylalanine using the carbamoylase method with in situ racemization via N-acylamino acid racemase (2007), Process Biochem., 42, 856-862.
[Martinez-Rodriguez 2008] Martinez-Rodriguez, S.; Garcia-Pino, A.; Las Heras-Vazquez, F.J.; Clemente-Jimenez, J.M.; Rodriguez-Vico, F.; Loris, R.; Garcia-Ruiz, J.M.; Gavira, J.A. Crystallization and preliminary crystallographic studies of the recombinant L-N-carbamoylase from Geobacillus stearothermophilus CECT43 (2008), Acta Crystallogr. Sect. F, 64, 1135-1138.
[Martínez-Rodríguez 2010] Martínez-Rodríguez, S.; Martínez-Gómez, A.I.; Rodríguez-Vico, F.; Clemente-Jiménez, J.M.; Las Heras-Vázquez, F.J. Carbamoylases: characteristics and applications in biotechnological processes (2010), Appl. Microbiol. Biotechnol., 85, 441-458.
[Pozo-Dengra 2010] Pozo-Dengra, J.; Martinez-Gomez, A.I.; Martinez-Rodriguez, S.; Clemente-Jimenez, J.M.; Rodriguez-Vico, F.; Las Heras-Vazquez, F.J. Evaluation of substrate promiscuity of an L-carbamoyl amino acid amidohydrolase from Geobacillus stearothermophilus CECT43 (2010), Biotechnol. Prog., 26, 954-959.
[Mei 2009] Mei, Y.Z.; Wan, Y.M.; He, B.F.; Ying, H.J.; Ouyang, P.K. New gene cluster from the thermophile Bacillus fordii MH602 in the conversion of DL-5-substituted hydantoins to L-amino acids (2009), J. Microbiol. Biotechnol., 19, 1497-1505.
[Yen 2010] Yen, M.; Hsu, W.; Lin, S. Synthesis of L-homophenylalanine with immobilized enzymes (2010), Process Biochem., 45, 667-674.
[Soriano-Maldonado 2015] Soriano-Maldonado, P.; Las Heras-Vazquez, F.J.; Clemente-Jimenez, J.M.; Rodriguez-Vico, F.; Martinez-Rodriguez, S. Enzymatic dynamic kinetic resolution of racemic N-formyl- and N-carbamoyl-amino acids using immobilized L-N-carbamoylase and N-succinyl-amino acid racemase (2015), Appl. Microbiol. Biotechnol., 99, 283-291.
[Nandanwar 2013a] Nandanwar, H.S.; Vohra, R.M.; Hoondal, G.S. Trimeric l-N-carbamoylase from newly isolated Brevibacillus reuszeri HSN1: a potential biocatalyst for production of l-?-amino acids (2013), Biotechnol. Appl. Biochem., 60, 219-230.
[Nandanwar 2013b] Nandanwar, H.; Vohra, R.; Hoondal, G. Enhanced stability of newly isolated trimeric L-methionine-N-carbamoylase from Brevibacillus reuszeri HSN1 by covalent immobilization (2013), Biotechnol. Appl. Biochem., 60, 305-315.
[Duan 2012] Duan, J.; Zhang, Q.; Zhao, H.; Du, J.; Bai, F.; Bai, G. Cloning, expression, characterization and application of atcA, atcB and atcC from Pseudomonas sp. for the production of L-cysteine (2012), Biotechnol. Lett., 34, 1101-1106.
[Soriano-Maldonado 2014] Soriano-Maldonado, P.; Rodriguez-Alonso, M.; Hernandez-Cervantes, C.; Rodriguez-Garcia, I.; Clemente-Jimenez, J.; Rodriguez-Vico, F.; Martinez-Rodriguez, S.; Las Heras-Vazquez, F. Amidohydrolase process: expanding the use of L-N-carbamoylase/N-succinyl-amino acid racemase tandem for the production of different optically pure L-amino acids (2014), Process Biochem., 49, 1281-1287.
[Wang 2015] Wang, J.P.; Liu, B.; Liu, G.H.; Chen, D.J.; Ge, C.B.; Chen, Z.; Che, J.M. Genome sequence of Brevibacillus reuszeri NRRL NRS-1206T, an L-N-carbamoylase-producing Bacillus-like bacterium (2015), Genome Announc., 3, e01063-15 .
[Hsieh 2015] Hsieh, Y.; Lin, S. Effect of PEGylation on the activity and stability of horseradish peroxidase and L-N-carbamoylase in aqueous phases (2015), Process Biochem., 50, 1372-1378 .